Mir100 (MGI:MGI:3619057)
Organism: Mus musculus
Type: Gene Ontology causal activity model

Annotated activities:
- Mir100 acts causally upstream of or within cellular hyperosmotic salinity response [direct assay: PMID 17028171]
- Mir100 acts causally upstream of or within myelination [direct assay: PMID 20805985]
- Mir100 acts causally upstream of or within cellular response to leukemia inhibitory factor [expression pattern: PMID 20439489]
- Mir100 acts causally upstream of or within positive regulation of stem cell differentiation [mutant phenotype: PMID 20439489]
- Mir100 acts causally upstream of or within long-term synaptic potentiation [expression pattern: PMID 25858512]
- Mir100 acts causally upstream of or within miRNA-mediated post-transcriptional gene silencing [direct assay: PMID 20439489]
- Mir100 acts causally upstream of or within sensory perception of sound [expression pattern: PMID 23646144]
Other statements:
- Mir100 (located in synapse) [direct assay: PMID 22897173]